Text mining of the figure suggests these Homo sapiens genes: ARNT, AHR, TF, CYP1A1, CYP1A2, CYP1B1

Caption: The AHR is a cytosolic receptor that is bound to a chaperone protein, ARA9. Ligands cross the cell membrane and bind to the AHR, causing it to shed ARA9 and migrate to the nucleus where it associates with ARNT. This heterodimer then binds to the dioxin response element (DRE) and becomes a transcription factor for the cytochrome P450 enzymes (including Cyp 1a1, Cyp1a2, and Cyp 1b1) and other metabolizing enzymes. Adapted with permission from (). Copyright 2008 American Chemical Society. AHR, aryl hydrocarbon receptor.
Paper: Environmental Exposures – The Missing Link in Immune Responses After Transplantation. W. Julliard, et al. Am J Transplant. ;16(5):1358-1364. PMC4844852, F1
Pathway figure: Environmental Exposures – The Missing Link in Immune Responses After Transplantation
